Reaction: NADH (MNXM10) + glutamate (MNXM741172) = Glutamate gamma-semialdehyde (MNXM167820) + NAD(+) (MNXM8) + H2O (WATER)
Not balanced or not checked.
Compounds:
- NADH (MNXM10; chebi:57945), C21H27N7O14P2, charge -2, SMILES NC(=O)C1=CN([C@@H]2O[C@H](COP(=O)([O-])OP(=O)([O-])OC[C@H]3O[C@@H](N4C=NC5=C4N=CN=C5N)[C@H](O)[C@@H]3O)[C@@H](O)[C@H]2O)C=CC1
- glutamate (MNXM741172; chebi:14321), C5H8NO4, charge -1, SMILES [NH3+]C(CCC(=O)[O-])C(=O)[O-]
- Glutamate gamma-semialdehyde (MNXM167820; sabiorkM:26853)
- NAD(+) (MNXM8; chebi:57540), C21H26N7O14P2, charge -1, SMILES NC(=O)C1=CC=C[N+]([C@@H]2O[C@H](COP(=O)([O-])OP(=O)([O-])OC[C@H]3O[C@@H](N4C=NC5=C4N=CN=C5N)[C@H](O)[C@@H]3O)[C@@H](O)[C@H]2O)=C1
- H2O (WATER; mnx:WATER), H2O, charge 0, SMILES [H]O[H]

The same reaction in each source database:
- SABIO-RK: NAD+ + H2O + Glutamate gamma-semialdehyde = NADH + H+ + Glutamate

Names: L-glutamate gamma-semialdehyde dehydrogenase
EC numbers: 1.2.1.88 (L-glutamate gamma-semialdehyde dehydrogenase)
Source identifiers: SABIO-RK 11705
MetaNetX MNXR130719
